ALPL (Homo sapiens): relations recorded in Comparative Toxicogenomics Database
This database curates links between chemicals and genes. Its gene-to-gene pairs are inferred by rule, often only because both genes are linked to the same chemical, so the cited papers may not show a direct effect.

ALPL catalyses a step that precedes the step catalysed by FGF23 [PMID 11409890, 18500657, 27432882]; PTH [PMID 18500657, 27432882]; SLC20A1 [PMID 15641067, 17494632, 18500657]; SLC20A2 [PMID 17494632, 18500657]; XPR1 [PMID 18500657, 25938945].
ALPL controls consumption of glycerol 2-phosphate [PMID 18500657].
ALPL controls production of phosphate [PMID 18500657].
ALPL has its expression controlled by BMP2 [PMID 26424790]; CYP27B1 [PMID 21542014]; EZH2 [PMID 26424790]; INS [PMID 28628672]; VDR [PMID 12521655].
ALPL is affected by (S)-naringenin [PMID 12650720]; 1,1,1-Trichloro-2-(o-chlorophenyl)-2-(p-chlorophenyl)ethane [PMID 29149346]; 17alpha-ethynylestradiol; 17beta-estradiol [PMID 12650720, 17404688, 20660070]; 2,2',4,4'-Tetrabromodiphenyl ether [PMID 23146750]; 2,2',5,5'-tetrachlorobiphenyl [PMID 36804509]; 2,3,7,8-tetrachlorodibenzodioxine [PMID 18724896, 20106945, 26377647, 30203000, 36370075]; 2-(2-amino-3-methoxyphenyl)chromen-4-one [PMID 22019892]; 3-isobutyl-1-methyl-7H-xanthine [PMID 28628672]; 4,4'-sulfonyldiphenol [PMID 28628672]; Arsenic [PMID 30890376]; CGP 52608 [PMID 28238834]; Chitosamine [PMID 20458730]; DDE [PMID 29149346]; DDT [PMID 29149346]; Falecalcitriol [PMID 12016462]; Glucosamine [PMID 20458730]; L-ascorbic acid [PMID 26424790, 28105418]; L-ascorbic acid 2-phosphate [PMID 34575692]; N-Acetyl-S- (3-hydroxypropyl)-cysteine [PMID 34668566]; N-Acetyl-S-(2-cyanoethyl)-cysteine [PMID 34668566]; N-methyl-N'-nitro-N-nitrosoguanidine [PMID 12634122]; N-tosyl-L-phenylalanyl chloromethyl ketone [PMID 10567916]; Nonylphenol [PMID 12650720]; Phosphorus [PMID 17715259].
ALPL is affected by Rosiglitazone [PMID 23086663, 23322813, 25572481]; S-(1,2-dichlorovinyl)-L-cysteine [PMID 35811015]; U0126 [PMID 37562720]; acephate [PMID 29149346]; aflatoxin B1 [PMID 20106945, 30157460]; alachlor [PMID 29149346]; aldosterone [PMID 29149346]; all-trans-retinoic acid [PMID 10567916, 11171635, 21934132]; aluminium oxide [PMID 19464052]; atrazine [PMID 29149346]; benzo[a]pyrene [PMID 27901495, 32234424]; benzo[e]pyrene [PMID 30157460]; bezafibrate [PMID 8102192]; bifenthrin [PMID 29149346]; bis(2-ethylhexyl) phthalate [PMID 31163220]; bisphenol A [PMID 12650720, 23146750, 23900028, 31601247, 33221593, 35192832 and 1 more]; cadmium atom [PMID 20570719, 32522577]; cadmium dichloride [PMID 22019892, 22209727, 27558804, 31809235]; calcidiol [PMID 21542014]; calcitriol [PMID 12016462, 21542014, 28105418]; calcium dichloride [PMID 25824407]; calcium dihydroxide [PMID 22083529]; cannabidiol [PMID 33872753]; chitosan [PMID 25246786]; chloramphenicol [PMID 22083529].
ALPL is affected by cobalt dichloride [PMID 21882223, 25966675, 26054564]; cordycepin [PMID 34575692]; corticosteroid hormone [PMID 1790624]; coumestrol [PMID 12650720]; cyclosporin A [PMID 1790624, 20106945]; cypermethrin [PMID 29149346]; daidzein [PMID 12650720]; desferrioxamine B [PMID 21882223]; dexamethasone [PMID 26424790, 27608943, 28628672, 34575692]; diallyl trisulfide [PMID 19550292]; dimethoate [PMID 29149346]; dioxygen [PMID 26516004]; ethanol [PMID 23378141, 31887396]; eugenol [PMID 22083529]; fenofibrate [PMID 25572481]; fenvalerate [PMID 16326432, 29149346]; fipronil [PMID 29149346]; fluoride salt [PMID 30890376]; folic acid [PMID 23378141]; formaldehyde [PMID 22083529]; fulvestrant [PMID 12650720, 31601247]; genistein [PMID 12650720]; glycerol 2-phosphate [PMID 18500657, 26424790, 34575692]; hydrogen peroxide [PMID 25130202]; hydroxychloroquine [PMID 28975700].
ALPL is affected by indometacin [PMID 21882223, 28628672]; ketoconazole [PMID 21542014]; levamisole [PMID 18500657]; levonorgestrel; lithocholic acid [PMID 19646460]; loliolide [PMID 31601058]; lysophosphatidic acid [PMID 19646460]; mandelic acid [PMID 34668566]; melatonin [PMID 20738756]; metformin [PMID 37409753]; methapyrilene [PMID 30157460]; methoxychlor [PMID 29149346]; myricitrin [PMID 25130202]; pamidronate [PMID 11683535]; paracetamol [PMID 21420995, 29067470]; paricalcitol [PMID 17715259]; perfluorononanoic acid [PMID 32588087]; perfluorooctane-1-sulfonic acid [PMID 30738844]; perfluorooctanoic acid [PMID 23146750]; permethrin [PMID 16326432, 29149346]; phenol [PMID 22083529]; phytoestrogen [PMID 16019205]; procaine [PMID 22083529]; progesterone [PMID 16326432, 17404688, 20660070, 21540246, 23018184]; pyrrolidine dithiocarbamate [PMID 34575692].
ALPL is affected by simvastatin [PMID 28975700]; sodium arsenite [PMID 28589171, 29301061, 29361514]; sodium fluoride [PMID 30259626]; sodium hypochlorite [PMID 22083529]; sophoraflavanone B [PMID 12650720, 16019205]; spironolactone [PMID 29149346]; sulindac [PMID 21882223]; terbutylazine [PMID 29149346]; titanium dioxide [PMID 19464052, 21259345, 23557971, 27760801]; tunicamycin [PMID 10567916]; valproic acid [PMID 23179753, 29154799]; xanthohumol [PMID 16019205]; zearalenone [PMID 12650720]; zineb [PMID 29149346].
ALPL is in a complex with RORA.